Rapeseed Oil
organism not stated, Comparative Toxicogenomics Database, MeSH D000074262

Rapeseed Oil results in increased expression of mRNA:
- COL1A1 (PMID 8119541)

Interactions in context:
- alpha-Tocopherol inhibits the reaction [Rapeseed Oil results in increased expression of COL1A1 mRNA] (PMID 8119541)
- Cycloheximide inhibits the reaction [Rapeseed Oil results in increased expression of COL1A1 mRNA] (PMID 8119541)
- Methylene Blue inhibits the reaction [Rapeseed Oil results in increased expression of COL1A1 mRNA] (PMID 8119541)
